Curated chemical-gene interactions, Comparative Toxicogenomics Database
Organism: Mus musculus

Interactions in context:
- the compound inhibits the reaction [APOE gene mutant form results in decreased susceptibility to Arachidonic Acid] (PMID 20530721)
- the compound inhibits the reaction [LDLR gene mutant form results in decreased susceptibility to Arachidonic Acid] (PMID 20530721)

Compound: dazoxiben (MeSH C029166)
